RHEA:36387: carbamoyl adenylate + kanamycin A = 6''-O-carbamoylkanamycin A + AMP + H(+)

Participants:
- carbamoyl adenylate [carbamoyl adenylate(1−)]: CHEBI:73674; formula C11H14N6O8P, charge -1; SMILES NC(=O)OP(=O)([O-])OC[C@H]1O[C@@H](n2cnc3c(N)ncnc32)[C@H](O)[C@@H]1O
- kanamycin A [kanamycin A(4+)]: CHEBI:58214; formula C18H40N4O11, charge 4; SMILES [NH3+]C[C@H]1O[C@H](O[C@H]2[C@H](O)[C@@H](O[C@H]3O[C@H](CO)[C@@H](O)[C@H]([NH3+])[C@H]3O)[C@H]([NH3+])C[C@@H]2[NH3+])[C@H](O)[C@@H](O)[C@@H]1O
- 6''-O-carbamoylkanamycin A [6''-O-carbamoylkanamycin A(4+)]: CHEBI:73675; formula C19H41N5O12, charge 4; SMILES NC(=O)OC[C@H]1O[C@H](O[C@@H]2[C@@H](O)[C@H](O[C@H]3O[C@H](C[NH3+])[C@@H](O)[C@H](O)[C@H]3O)[C@@H]([NH3+])C[C@H]2[NH3+])[C@H](O)[C@@H]([NH3+])[C@@H]1O
- AMP [adenosine 5'-monophosphate(2−)]: CHEBI:456215; formula C10H12N5O7P, charge -2; SMILES Nc1ncnc2c1ncn2[C@@H]1O[C@H](COP(=O)([O-])[O-])[C@@H](O)[C@H]1O
- H(+) [hydron]: CHEBI:15378; formula H, charge 1; SMILES [H+]
Reaction SMILES (left to right): NC(=O)OP(=O)([O-])OC[C@H]1O[C@@H](N2C=NC3=C2N=CN=C3N)[C@H](O)[C@@H]1O.[NH3+]C[C@H]1O[C@H](O[C@H]2[C@H](O)[C@@H](O[C@H]3O[C@H](CO)[C@@H](O)[C@H]([NH3+])[C@H]3O)[C@H]([NH3+])C[C@@H]2[NH3+])[C@H](O)[C@@H](O)[C@@H]1O>>NC(=O)OC[C@H]1O[C@H](O[C@@H]2[C@@H](O)[C@H](O[C@H]3O[C@H](C[NH3+])[C@@H](O)[C@H](O)[C@H]3O)[C@@H]([NH3+])C[C@H]2[NH3+])[C@H](O)[C@@H]([NH3+])[C@@H]1O.NC1=NC=NC2=C1N=CN2[C@@H]1O[C@H](COP(=O)([O-])[O-])[C@@H](O)[C@H]1O.[H+]
Status: approved, chemically balanced.
Cross-references: MetaCyc RXN-13167; KEGG R10544
Comment: RHEA:36387 part of RHEA:42100

Enzymes curated in Swiss-Prot (1 proteins, 1 organisms):
- Streptoalloteichus tenebrarius (strain ATCC 17920 / DSM 40477 / JCM 4838 / CBS 697.72 / NBRC 16177 / NCIMB 11028 / NRRL B-12390 / A12253. 1 / ISP 5477) (Streptomyces tenebrarius): tobZ, nebramycin 5' synthase (Q70IY1; physiological direction left-to-right; experimental; PMID:22383337)

Literature: PMID:22383337
